Hydrogen sulfide biosynthesis in Arabidopsis thaliana (Mouse-ear cress)

Class: Sulfur metabolism

Sub-pathway: sulfite from sulfate
Step 1 of 3: ATP sulfurylase 1, chloroplastic, gene APS1 (At3g22890), UniProt Q9LIK9, EC 2.7.7.4
  sulfate + ATP + H(+) = adenosine 5'-phosphosulfate + diphosphate [RHEA:18133] PMID:8058839, PMID:9880353
  Location: Plastid, chloroplast stroma
  Function: Mediates selenate (Se) reduction, and promotes Se and sulfur (S) uptake and assimilation.
Step 1 of 3: ATP sulfurylase 2, gene APS2 (At1g19920), UniProt Q43870, EC 2.7.7.4
  sulfate + ATP + H(+) = adenosine 5'-phosphosulfate + diphosphate [RHEA:18133] PMID:7487067, PMID:8647819, PMID:9536047
  Location: [Isoform 1]: Plastid, chloroplast. [Isoform 2]: Cytoplasm
Step 1 of 3: ATP-sulfurylase 3, chloroplastic, gene APS3 (At4g14680), UniProt O23324, EC 2.7.7.4
  sulfate + ATP + H(+) = adenosine 5'-phosphosulfate + diphosphate [RHEA:18133] PMID:7487067
  Location: Plastid, chloroplast stroma
Step 1 of 3: ATP sulfurylase 4, chloroplastic, gene APS4 (At5g43780), UniProt Q9S7D8, EC 2.7.7.4
  sulfate + ATP + H(+) = adenosine 5'-phosphosulfate + diphosphate [RHEA:18133] PMID:10806350
  Location: Plastid, chloroplast stroma
  Function: Sulfate adenylyltransferase. Catalyzes the first step of the sulfate assimilation pathway.
Step 2 of 3: Adenylyl-sulfate kinase 1, chloroplastic, gene APK1 (At2g14750), UniProt Q43295, EC 2.7.1.25
  adenosine 5'-phosphosulfate + ATP => 3'-phosphoadenylyl sulfate + ADP + H(+) [RHEA:24152] PMID:11488606
  Location: Plastid, chloroplast
  Function: Catalyzes the synthesis of activated sulfate. Essential for plant reproduction and viability. Required for the production of glucosinolates.
Step 2 of 3: Adenylyl-sulfate kinase 2, chloroplastic, gene APK2 (At4g39940), UniProt O49196, EC 2.7.1.25
  adenosine 5'-phosphosulfate + ATP = 3'-phosphoadenylyl sulfate + ADP + H(+) [RHEA:24152]
  Location: Plastid, chloroplast
  Function: Catalyzes the synthesis of activated sulfate. Essential for plant reproduction and viability. Required for the production of glucosinolates.
Step 2 of 3: Adenylyl-sulfate kinase 3, gene APK3 (At3g03900), UniProt Q9SRW7, EC 2.7.1.25
  adenosine 5'-phosphosulfate + ATP => 3'-phosphoadenylyl sulfate + ADP + H(+) [RHEA:24152] PMID:19304933
  Location: Cytoplasm, cytosol
  Evidence for the pathway: curator inference
Step 2 of 3: Adenylyl-sulfate kinase 4, chloroplastic, gene APK4 (At5g67520), UniProt Q84JF0, EC 2.7.1.25
  adenosine 5'-phosphosulfate + ATP => 3'-phosphoadenylyl sulfate + ADP + H(+) [RHEA:24152] PMID:19304933
  Location: Plastid, chloroplast
